Relations of Homo sapiens phosphatidylethanolamine in HumanCyc, through Pathway Commons
These relations were computed from reaction records, so a cited paper may support only one of the underlying steps.

phosphatidylethanolamine is used to produce S-adenosyl-L-homocysteine zwitterion; fatty acid; phosphatidyl-N-methylethanolamine.
phosphatidylethanolamine reacts with S-adenosyl-L-methionine zwitterion.